2-oxoadenine (cpd26506) in ModelSEED biochemistry

formula C5H4N5O, charge -1, mass 151.0; SMILES Nc1[nH]c(=O)nc2[n-]cnc12; InChIKey DRAVOWXCEBXPTN-UHFFFAOYSA-M

Synonyms: 2-hydroxyadenine; 6-amino-1,3-dihydro-2H-purin-2-one; 6-amino-3,7-dihydro-2H-purin-2-one; 6-amino-3,7-dihydro-purin-2-one; 6-amino-3,9-dihydro-2H-purin-2-one; 6-amino-7H-purin-2-ol; 6-amino-9H-purin-2-ol; isoguanine

MetaCyc CPD0-2461; ChEBI 62462

Formed in:
- Adenine + 2 Hydrogen oxide => H2O + H+ + 2-oxoadenine (rxn47724)
Consumed in:
- H2O + 2 H+ + 2-oxoadenine => NH3 + XAN (rxn26446)